MNXR117221: citronellal dehydrogenase

Reaction: citronellal (MNXM11126) + Acceptor (MNXM8975) + H2O (WATER) = a reduced two electron carrier (MNXM36) + citronellic acid (MNXM4528)
Not balanced or not checked.
EC numbers: 1.1.-.-; 1.1.99

The same reaction in each source database:
- MetaCyc RXN-11913 (citronellal dehydrogenase): citronellal + an oxidized electron carrier + H2O => citronellate + a reduced two electron carrier + H+
- ModelSEED rxn22227 (citronellal dehydrogenase; RXN-11913.c): H2O + Acceptor + Citronellals = H+ + Citronellates + Donor-H2
